cellobiose PTS system EIIB component
KEGG ortholog K02760
Symbol: celA, chbB
EC: 2.7.1.196, 2.7.1.205

## Reactions catalysed
- Protein N(pi)-phospho-L-histidine + Chitobiose <=> Protein histidine + N,N'-Diacetylchitobiose 6'-phosphate (R11170)
- Protein N(pi)-phospho-L-histidine + Cellobiose <=> Protein histidine + 6-Phospho-beta-D-glucosyl-(1,4)-D-glucose (R11172)

## Pathways
- Starch and sucrose metabolism (map00500)
- Phosphotransferase system (PTS) (map02060)

## Functional classification
- KEGG Orthology (KO) > Brite Hierarchies > Protein families: signaling and cellular processes > Transporters
- Enzymes > 2. Transferases > 2.7  Transferring phosphorus-containing groups > 2.7.1  Phosphotransferases with an alcohol group as acceptor > 2.7.1.196  protein-Npi-phosphohistidine---N,N'-diacetylchitobiose phosphotransferase
- Enzymes > 2. Transferases > 2.7  Transferring phosphorus-containing groups > 2.7.1  Phosphotransferases with an alcohol group as acceptor > 2.7.1.205  protein-Npi-phosphohistidine---cellobiose phosphotransferase
- Transporters > Phosphotransferase system (PTS) > Enzyme II > Cellobiose-specific II component

## Genes in model organisms
- Escherichia coli K-12 MG1655: chbB
- Bacillus subtilis subsp. subtilis 168: gmuB, licB

## Cross-references
- COG: COG1440
- GO: 0008982 0090566
- TC: 4.A.3.2

## References
- Keyhani NO et al. The chitin disaccharide, N,N'-diacetylchitobiose, is catabolized by Escherichia coli and is transported/phosphorylated by the phosphoenolpyruvate:glycose phosphotransferase system. J Biol Chem 275:33084-90 (2000) doi:10.1074/jbc.M001043200
